EC 3.1.1.101: poly(ethylene terephthalate) hydrolase

Other names: PETase; PET hydrolase
Class: Hydrolases (EC 3.-.-.-) > Acting on ester bonds (EC 3.1.-.-) > Carboxylic ester hydrolases (EC 3.1.1.-)
Reaction catalysed:
- (ethylene terephthalate)(n) + H2O = (ethylene terephthalate)(n-1) + 4-[(2-hydroxyethoxy)carbonyl]benzoate + H(+)
Rhea reactions: (ethylene terephthalate)(n) + H2O = (ethylene terephthalate)(n-1) + 4-[(2-hydroxyethoxy)carbonyl]benzoate + H(+) (RHEA:49528)
Comments:
- The enzyme, isolated from the bacterium Ideonella sakaiensis, also produces small amounts of terephthalate (cf. EC 3.1.1.102).
- The reaction takes place on PET-film placed in solution.
Cofactors recorded on its proteins: Ca(2+) (1)
Pathways recorded on its proteins:
- Xenobiotic degradation (1)

Swiss-Prot proteins (11 in 6 organisms):
- Pseudideonella sakaiensis (Ideonella sakaiensis): ISF6_4831 (A0A0K8P6T7)
- Thermobifida alba (Thermomonospora alba): est1 (D4Q9N1), est2 (F7IX06)
- Thermobifida cellulosilytica: cut1 (E9LVH8), cut2 (E9LVH9)
- Thermobifida fusca (Thermomonospora fusca): cut_1 (G8GER6), cut2 (Q6A0I4)
- Thermobifida fusca (strain YX): Tfu_0882 (Q47RJ7), TfH (Q47RJ6)
- Unknown prokaryotic organism: G9BY57, A0AA82WPD4
